Organism: Homo sapiens
Source: PhosphoSitePlus kinase-substrate dataset
Notation: residue and position, then seven residues on each side, with modifiable residues in lower case

Substrates (3):
- CREB1 (cAMP responsive element binding protein 1): S257 PGVVMAssPALPTQP (in vivo)
- MECP2 (methyl-CpG binding protein 2): S216 VkRVLEKsPGkLLVk (in vivo and in vitro); S80 AVPEAsAsPKQRRsI (in vitro)
- PAGE4 (PAGE family member 4): T51 PGQEREGtPPIEERK in GAGE (in vitro)

Kinase: HIPK1 (homeodomain interacting protein kinase 1)
